Warfarin
Rattus norvegicus, Comparative Toxicogenomics Database, MeSH D014859

Warfarin results in increased expression of mRNA:
- Axin2, Ccnd1, Tcf4 (PMID 23117658)
- Bglap, Col1a1, Runx1 (PMID 23223575)
- Il12a, Il12b (PMID 22342526)
- Casp3 (PMID 19815060)
- Cyp3a2 (PMID 11531004)
- Enpp1 (PMID 22659116)

Warfarin results in decreased activity of protein:
- F2, F5, F9 (PMID 3490277)
- F10, F7 (PMID 20371969)
- Vkorc1 (PMID 17941040)

Warfarin results in increased expression of protein:
- Hp, Il6 (PMID 22342526)
- Adipoq (PMID 27488359)
- Enpp1 (PMID 22659116)

Warfarin results in decreased expression of protein:
- Alb (PMID 22342526)
- Gas6 (PMID 19564549)
- Pdgfb (PMID 11290560)

Warfarin results in increased activity of protein:
- Cat (PMID 22342526)
- Ggcx (PMID 3490277)
- Mpo (PMID 26742017)

Warfarin results in decreased expression of mRNA:
- Il6 (PMID 26742017)
- Pdgfb (PMID 11290560)
- Tnf (PMID 22342526)

Warfarin results in decreased secretion of protein:
- Il6 (PMID 26742017)
- Tnf (PMID 22342526)

Warfarin results in increased expression of protein modified form:
- Bglap (PMID 27488359)

Warfarin affects the expression of mRNA:
- Hmox1 (PMID 22954530)

Warfarin results in increased secretion of protein:
- Ins1 (PMID 27488359)

Warfarin results in decreased carboxylation of protein:
- Mgp (PMID 23223575)

Warfarin results in increased expression of:
- Tnf (PMID 21565690)

Interactions in context:
- [Warfarin co-treated with Vitamin K co-treated with Quercetin] results in increased expression of ACTA2 mRNA (PMID 23117658)
- Warfarin inhibits the reaction [[Dietary Fats co-treated with Streptozocin] results in decreased expression of ADIPOQ protein] (PMID 27488359)
- 6-N,N-diethyl-beta,gamma-dibromomethylene-D-ATP inhibits the reaction [[Warfarin co-treated with Phosphates] results in decreased phosphorylation of AKT1 protein] (PMID 22659116)
- Vitamin K 2 inhibits the reaction [[Warfarin co-treated with Vitamin K 1] results in decreased phosphorylation of AKT1 protein] (PMID 27212383)
- [Warfarin co-treated with Phosphates] results in decreased phosphorylation of AKT1 protein (PMID 22659116)
- [Warfarin co-treated with Vitamin K 1] results in decreased phosphorylation of AKT1 protein (PMID 27212383)
- Quercetin inhibits the reaction [[Warfarin co-treated with Vitamin K] results in increased expression of AXIN2 mRNA] (PMID 23117658)
- Quercetin inhibits the reaction [Warfarin results in increased expression of AXIN2 mRNA] (PMID 23117658)
- [Warfarin co-treated with Vitamin K] results in increased expression of AXIN2 mRNA (PMID 23117658)
- Vitamin K 2 inhibits the reaction [[Warfarin co-treated with Vitamin K 1] results in decreased expression of AXL protein] (PMID 27212383)
- [Warfarin co-treated with Vitamin K 1] results in decreased expression of AXL protein (PMID 27212383)
- Warfarin inhibits the reaction [Hydrogen Peroxide results in increased phosphorylation of AXL protein] (PMID 15123721)
- Vitamin K 2 inhibits the reaction [[Warfarin co-treated with Vitamin K 1] results in decreased expression of BCL2 protein] (PMID 27212383)
- [Warfarin co-treated with Vitamin K 1] results in decreased expression of BCL2 protein (PMID 27212383)
- Quercetin inhibits the reaction [[Warfarin co-treated with Vitamin K] results in increased expression of BGLAP mRNA] (PMID 23117658)
- Quercetin inhibits the reaction [Warfarin results in increased expression of BGLAP mRNA] (PMID 23223575)
- [Warfarin co-treated with Vitamin K] results in increased expression of BGLAP mRNA (PMID 23117658)
- Warfarin inhibits the reaction [[Dietary Fats co-treated with Streptozocin] results in decreased expression of BGLAP protein modified form] (PMID 27488359)
- Losartan affects the reaction [[Warfarin co-treated with Vitamin K 1] affects the expression of BMP2 mRNA] (PMID 27412937)
- Losartan affects the reaction [[Warfarin co-treated with Vitamin K 1] affects the expression of BMP2 protein] (PMID 27412937)
- [Warfarin co-treated with Vitamin K 1] affects the expression of BMP2 mRNA (PMID 27412937)
- [Warfarin co-treated with Vitamin K 1] affects the expression of BMP2 protein (PMID 27412937)
- CALU protein results in decreased susceptibility to Warfarin (PMID 11641264)
- Quercetin inhibits the reaction [[Warfarin co-treated with Vitamin K] results in increased expression of CCND1 mRNA] (PMID 23117658)
- Quercetin inhibits the reaction [Warfarin results in increased expression of CCND1 mRNA] (PMID 23117658)
- [Warfarin co-treated with Vitamin K] results in increased expression of CCND1 mRNA (PMID 23117658)
- [Warfarin co-treated with Vitamin K co-treated with Quercetin] results in increased expression of CNN1 mRNA (PMID 23117658)
- Quercetin inhibits the reaction [[Warfarin co-treated with Vitamin K] results in increased expression of COL1A1 mRNA] (PMID 23117658)
- Quercetin inhibits the reaction [Warfarin results in increased expression of COL1A1 mRNA] (PMID 23223575)
- [Warfarin co-treated with Vitamin K] results in increased expression of COL1A1 mRNA (PMID 23117658)
- CTNNB1 protein affects the susceptibility to Warfarin (PMID 23223575)
- Quercetin inhibits the reaction [Warfarin results in increased expression of and affects the localization of CTNNB1 protein] (PMID 23117658)
- Warfarin results in increased expression of and affects the localization of CTNNB1 protein (PMID 23117658)
- CYP2C11 protein results in increased metabolism of Warfarin (PMID 30724651)
- CYP3A2 mRNA affects the susceptibility to Warfarin (PMID 11531004)
- Vitamin K 2 inhibits the reaction [[Warfarin co-treated with Vitamin K 1] results in decreased expression of GAS6 protein] (PMID 27212383)
- [Warfarin co-treated with Vitamin K 1] results in decreased expression of GAS6 protein (PMID 27212383)
- Warfarin results in decreased activity of and results in decreased carboxylation of GAS6 protein (PMID 9163328)
- Warfarin inhibits the reaction [[Dietary Fats co-treated with Streptozocin] results in decreased expression of GPRC6A mRNA] (PMID 27488359)
- Quercetin inhibits the reaction [[Warfarin co-treated with Vitamin K] results in increased phosphorylation of GSK3B protein] (PMID 23117658)
- [Warfarin co-treated with Vitamin K] results in increased phosphorylation of GSK3B protein (PMID 23117658)
- Warfarin inhibits the reaction [[Dietary Fats co-treated with Streptozocin] results in increased expression of HMGCR mRNA] (PMID 27488359)
- [Warfarin co-treated with Vitamin K] results in increased expression of IL1B mRNA (PMID 23117658)
- [Warfarin co-treated with Vitamin K] results in increased expression of IL6 mRNA (PMID 23117658)
- Warfarin inhibits the reaction [[Dietary Fats co-treated with Streptozocin] results in decreased secretion of INS1 protein] (PMID 27488359)
- [Quercetin co-treated with Warfarin] results in decreased carboxylation of MGP protein (PMID 23223575)
- [Vitamin K co-treated with Warfarin] results in increased carboxylation of MGP protein (PMID 23223575)
- Warfarin inhibits the reaction [Vitamin K 1 results in increased expression of and results in increased secretion of MGP protein modified form] (PMID 21705322)
- Warfarin results in decreased expression of and results in decreased secretion of MGP protein (PMID 21705322)
- Warfarin results in decreased expression of and results in decreased secretion of MGP protein modified form (PMID 21705322)
- [Warfarin co-treated with Vitamin K co-treated with Quercetin] results in increased expression of MYH1 mRNA (PMID 23117658)
- Quercetin inhibits the reaction [[Warfarin co-treated with Vitamin K] results in increased expression of NUMB mRNA] (PMID 23117658)
- [Warfarin co-treated with Vitamin K] results in increased expression of NUMB mRNA (PMID 23117658)
- Quercetin inhibits the reaction [Warfarin results in increased expression of RUNX1 mRNA] (PMID 23223575)
- Losartan affects the reaction [[Warfarin co-treated with Vitamin K 1] affects the expression of RUNX2 mRNA] (PMID 27412937)
- Losartan affects the reaction [[Warfarin co-treated with Vitamin K 1] affects the expression of RUNX2 protein] (PMID 27412937)
- Quercetin inhibits the reaction [[Warfarin co-treated with Vitamin K] results in increased expression of RUNX2 mRNA] (PMID 23117658)
- [Warfarin co-treated with Vitamin K 1] affects the expression of RUNX2 mRNA (PMID 27412937)
- [Warfarin co-treated with Vitamin K 1] affects the expression of RUNX2 protein (PMID 27412937)
- [Warfarin co-treated with Vitamin K] results in increased expression of RUNX2 mRNA (PMID 23117658)
- [Quercetin co-treated with Warfarin] results in increased expression of SPP1 mRNA (PMID 23223575)
- [Warfarin co-treated with Vitamin K] results in increased expression of SPP1 mRNA (PMID 23117658)
- [Warfarin co-treated with Vitamin K co-treated with Quercetin] results in increased expression of TAGLN mRNA (PMID 23117658)
- Quercetin inhibits the reaction [[Warfarin co-treated with Vitamin K] results in increased expression of TCF4 mRNA] (PMID 23117658)
- Quercetin inhibits the reaction [Warfarin results in increased expression of TCF4 mRNA] (PMID 23117658)
- [Warfarin co-treated with Vitamin K] results in increased expression of TCF4 mRNA (PMID 23117658)
- Quercetin inhibits the reaction [[Warfarin co-treated with Vitamin K] results in increased expression of and results in increased activity of TGM2 protein] (PMID 23117658)
- Quercetin inhibits the reaction [Warfarin results in increased activity of TGM2 protein] (PMID 23117658)
- [Warfarin co-treated with Vitamin K] results in increased expression of and results in increased activity of TGM2 protein (PMID 23117658)
- Warfarin results in increased expression of and results in increased activity of TGM2 protein (PMID 23117658)
- [Warfarin co-treated with Vitamin K] results in increased expression of TNF mRNA (PMID 23117658)
- VKORC1 gene mutant form results in decreased susceptibility to Warfarin (PMID 14765194, 15879509, 16421894)
- VKORC1 protein mutant form affects the susceptibility to Warfarin (PMID 23018795)
- VKORC1 protein polymorphism results in decreased susceptibility to Warfarin (PMID 27117082)
- Warfarin inhibits the reaction [VKORC1 protein affects the reduction of vitamin K1 oxide] (PMID 23928358)
- Warfarin affects the reaction [VKORC1L1 protein results in increased reduction of vitamin K1 oxide] (PMID 23928358)

Effects on cell and tissue processes:
- Vitamin K 2 inhibits the reaction [[Warfarin co-treated with Vitamin K 1] results in increased alkaline phosphatase activity], in Serum (PMID 27212383)
- [Warfarin co-treated with Vitamin K 1] results in increased alkaline phosphatase activity, in Serum (PMID 27212383)
- 6-N,N-diethyl-beta,gamma-dibromomethylene-D-ATP inhibits the reaction [Warfarin results in increased apoptotic process], in Aortic Valve (PMID 22659116)
- Vitamin K 2 inhibits the reaction [[Warfarin co-treated with Vitamin K 1] results in increased apoptotic process], in Aorta, Abdominal (PMID 27212383)
- [Warfarin co-treated with Vitamin K 1] results in increased apoptotic process, in Aorta, Abdominal (PMID 27212383)
- Warfarin results in increased apoptotic process, in Aortic Valve (PMID 22659116)
- Warfarin results in decreased blood coagulation, in Blood, Neutrophils (PMID 26742017)
- Warfarin results in decreased blood coagulation, in Blood, Leukocytes, Mononuclear (PMID 26742017)
- Warfarin results in increased cell death, in Skin (PMID 21565690)
- GAS6 protein inhibits the reaction [Warfarin inhibits the reaction [F2 protein results in increased DNA replication]], in Aorta, Thoracic, Myocytes, Smooth Muscle (PMID 9163328)
- Vitamin K 2 inhibits the reaction [Warfarin inhibits the reaction [F2 protein results in increased DNA replication]], in Aorta, Thoracic, Myocytes, Smooth Muscle (PMID 9163328)
- Warfarin inhibits the reaction [AGT protein results in increased DNA replication], in Aorta, Thoracic, Myocytes, Smooth Muscle (PMID 9163328)
- Warfarin inhibits the reaction [F2 protein results in increased DNA replication], in Aorta, Thoracic, Myocytes, Smooth Muscle (PMID 9163328)
- Warfarin inhibits the reaction [lysophosphatidic acid results in increased DNA replication], in Aorta, Thoracic, Myocytes, Smooth Muscle (PMID 9163328)
- Warfarin results in increased leukocyte migration involved in immune response, in Skin, T-Lymphocytes (PMID 21565690)
- Warfarin inhibits the reaction [[Dietary Fats co-treated with Streptozocin] results in increased lipid catabolic process], in Heart (PMID 27488359)
- Warfarin results in increased lipid catabolic process, in Skin (PMID 21565690)
- Warfarin inhibits the reaction [vitamin K1 hydroquinone affects peptidyl-glutamic acid carboxylation], in Microsomes, Liver (PMID 3490277)
- Warfarin inhibits the reaction [vitamin K1 hydroquinone affects peptidyl-glutamic acid carboxylation], in Kidney, Microsomes (PMID 3490277)
- Warfarin inhibits the reaction [vitamin K1 hydroquinone affects peptidyl-glutamic acid carboxylation], in Testis, Microsomes (PMID 3490277)
- Warfarin inhibits the reaction [vitamin K1 hydroquinone affects peptidyl-glutamic acid carboxylation], in Lung, Microsomes (PMID 3490277)
- Warfarin inhibits the reaction [vitamin K1 hydroquinone affects peptidyl-glutamic acid carboxylation], in Spleen, Microsomes (PMID 3490277)
- Warfarin inhibits the reaction [vitamin K1 hydroquinone affects peptidyl-glutamic acid carboxylation], in Brain, Microsomes (PMID 3490277)
- Warfarin inhibits the reaction [vitamin K1 hydroquinone affects peptidyl-glutamic acid carboxylation], in Heart, Microsomes (PMID 3490277)
- Warfarin inhibits the reaction [vitamin K1 hydroquinone affects peptidyl-glutamic acid carboxylation], in Muscle, Skeletal, Microsomes (PMID 3490277)
- Warfarin results in decreased positive regulation of blood coagulation, in Blood (PMID 25499135)
- Warfarin results in decreased positive regulation of blood coagulation, intrinsic pathway, in Blood (PMID 20371969)
- darusentan inhibits the reaction [[Vitamin K 1 co-treated with Warfarin] results in increased regulation of blood pressure], in Cardiovascular System (PMID 12172322)
- Hydrochlorothiazide inhibits the reaction [[Vitamin K 1 co-treated with Warfarin] results in increased regulation of blood pressure], in Cardiovascular System (PMID 12172322)
- Irbesartan inhibits the reaction [[Vitamin K 1 co-treated with Warfarin] results in increased regulation of blood pressure], in Cardiovascular System (PMID 12172322)
- Quercetin inhibits the reaction [[Warfarin co-treated with Vitamin K] results in increased regulation of blood pressure], in Arteries (PMID 23117658)
- [Vitamin K 1 co-treated with Warfarin] results in increased regulation of blood pressure, in Cardiovascular System (PMID 12172322)
- [Warfarin co-treated with Vitamin K] results in increased regulation of blood pressure, in Arteries (PMID 23117658)
- [Vitamin K 1 results in decreased response to anticoagulant] which results in decreased susceptibility to Warfarin, in Plasma (PMID 25747538)
- Warfarin inhibits the reaction [[Dietary Fats co-treated with Streptozocin] results in increased triglyceride biosynthetic process], in Serum (PMID 27488359)
- Warfarin results in decreased vitamin-K-epoxide reductase (warfarin-sensitive) activity, in Microsomes, Liver (PMID 3490277)
- Warfarin results in decreased vitamin-K-epoxide reductase (warfarin-sensitive) activity, in Kidney, Microsomes (PMID 3490277)
- Warfarin results in decreased vitamin-K-epoxide reductase (warfarin-sensitive) activity, in Testis, Microsomes (PMID 3490277)
- Warfarin results in decreased vitamin-K-epoxide reductase (warfarin-sensitive) activity, in Lung, Microsomes (PMID 3490277)
- Warfarin results in decreased vitamin-K-epoxide reductase (warfarin-sensitive) activity, in Spleen, Microsomes (PMID 3490277)
- Warfarin results in decreased vitamin-K-epoxide reductase (warfarin-sensitive) activity, in Brain, Microsomes (PMID 3490277)
- [Warfarin results in decreased vitamin-K-epoxide reductase (warfarin-sensitive) activity] which results in decreased chemical synthesis of Vitamin K 2, in Microsomes, Liver (PMID 3490277)
- [Warfarin results in decreased vitamin-K-epoxide reductase (warfarin-sensitive) activity] which results in decreased chemical synthesis of Vitamin K 2, in Kidney, Microsomes (PMID 3490277)
- [Warfarin results in decreased vitamin-K-epoxide reductase (warfarin-sensitive) activity] which results in decreased chemical synthesis of Vitamin K 2, in Testis, Microsomes (PMID 3490277)
- [Warfarin results in decreased vitamin-K-epoxide reductase (warfarin-sensitive) activity] which results in decreased chemical synthesis of Vitamin K 2, in Lung, Microsomes (PMID 3490277)
- [Warfarin results in decreased vitamin-K-epoxide reductase (warfarin-sensitive) activity] which results in decreased chemical synthesis of Vitamin K 2, in Spleen, Microsomes (PMID 3490277)
- [Warfarin results in decreased vitamin-K-epoxide reductase (warfarin-sensitive) activity] which results in decreased chemical synthesis of Vitamin K 2, in Brain, Microsomes (PMID 3490277)
- Warfarin results in decreased xenobiotic catabolic process, in Plasma (PMID 25393417)
- [Warfarin results in decreased xenobiotic catabolic process] which results in decreased glucuronidation of Zidovudine, in Plasma (PMID 25393417)
- Warfarin results in decreased xenobiotic glucuronidation, in Microsomes, Liver (PMID 25393417)
- [Warfarin results in decreased xenobiotic glucuronidation] which results in decreased glucuronidation of Zidovudine, in Microsomes, Liver (PMID 25393417)
